3,24-dioxo-cholest-4-en-26-oate (cpd24052) in ModelSEED biochemistry

formula C27H39O4, charge -1, mass 428.0; SMILES CC(C(=O)[O-])C(=O)CC[C@@H](C)[C@H]1CC[C@H]2[C@@H]3CC=C4CC(=O)CC[C@]4(C)[C@H]3CC[C@]12C; InChIKey ZMUIHIPOSOXXSH-NHLPYSNWSA-M

MetaCyc CPD-13801

Formed in:
- H2O + 3-oxo-24-(isopropanoyl)-cholest-4,24-dien-26-oyl-CoA <=> Propionyl-CoA + 3,24-dioxo-cholest-4-en-26-oate (rxn23177, EC 3.1.2.-)
Consumed in:
- ATP + CoA + 3,24-dioxo-cholest-4-en-26-oate <=> PPi + AMP + 3,24-dioxocholest-4-en-26-oyl-CoA (rxn23176, EC 6.2.1.-)